benzoyl-CoA degradation III (anaerobic) in Acinetobacter baylyi ADP1
Subsystem of OptFlux repository model iAbaylyiV4, a genome-scale metabolic model of Acinetobacter baylyi ADP1. It holds 1 reaction and 1 gene.
The model file names no subsystems; reactions are grouped by the subsystem or pathway that their identifiers have in BiGG, VMH, KEGG or MetaCyc, so a group may be only a fragment of its pathway.

1. pimeloyl-coa dehydrogenase (1.3.1.62-RXN)
   fad + 6-carboxyhexanoyl-coa -> 6-carboxyhex-2-enoyl-coa + fadh2  (cytosol)
   Genes: ACIAD_RS07800 [ACIAD1693]